capicua transcriptional repressor
KEGG ortholog K20225
Symbol: CIC

[Pathways]
MAPK signaling pathway - fly (map04013)
Spinocerebellar ataxia (map05017)

[Diseases]
Autosomal dominant intellectual developmental disorder (H00773)

[Functional classification]
KEGG Orthology (KO) > Brite Hierarchies > Protein families: genetic information processing > Transcription factors
Transcription factors > Eukaryotic type > beta-Scaffold factors with minor groove contacts > HMG SOX

[Genes in model organisms]
Homo sapiens (human): CIC
Mus musculus (house mouse): Cic
Drosophila melanogaster (fruit fly): cic
Rattus norvegicus (rat): Cic
Danio rerio (zebrafish): cicb, cica

[References]
Lee CJ et al. CIC, a member of a novel subfamily of the HMG-box superfamily, is transiently expressed in developing granule neurons. Brain Res Mol Brain Res 106:151-6 (2002) doi:10.1016/S0169-328X(02)00439-4
